TMEM147 (transmembrane protein 147)
Signalling relations curated in SPIKE. Organism: Homo sapiens.

Upstream: MYC activates (+) TMEM147 by transcription regulation. MYC putative target genes [Zeller 2006, PMID 17093053]
Interacts with: ABHD16A (Y2H) [PMID 14667819, 17145710]; ABI3 (Y2H) [PMID 16189514, 17145710]; CASP4 (Y2H) [PMID 17145710]; BRF2 (Y2H) [PMID 17145710]